7,8-dihydroneopterin triphosphate biosynthesis in Exiguobacterium sp. (strain ATCC BAA-1283 / AT1b)

Class: Cofactor biosynthesis

Sub-pathway: 7,8-dihydroneopterin triphosphate from GTP
Step 1 of 1: GTP cyclohydrolase FolE2, gene folE2 (EAT1b_1441), UniProt C4KZ55, EC 3.5.4.16
  GTP + H2O = 7,8-dihydroneopterin 3'-triphosphate + formate + H(+) [RHEA:17473]
  Evidence for the pathway: by sequence model
